Type: peptide

Targets:
C5a1 receptor [C5AR1] (agonist, full agonist; pKd 8.7; human; PMID 4020139)
C5a2 receptor [C5AR2] (agonist, full agonist; human)

Ligand: [125I]C5a (human)